Organism: Homo sapiens
Source: iPTMnet

Substrates (phosphorylation sites) (1):
- CDK2 (cyclin dependent kinase 2): T160 (UniProt); PMID 1396589

Enzyme: CCRK (cyclin dependent kinase 20)
